BTBD19 (Homo sapiens): relations recorded in Comparative Toxicogenomics Database
Gene-to-gene relations here were derived automatically, often by joining two papers through a shared chemical. They need not mean that one gene acts on the other.

BTBD19 has its expression controlled by TGFB1 [PMID 30165855].
BTBD19 is affected by 17beta-estradiol [PMID 30165855]; N(alpha)-methyl-L-tryptophan [PMID 31054353]; acrylamide [PMID 32763439]; benzo[a]pyrene [PMID 27901495, 32234424]; cisplatin [PMID 27392435]; doxorubicin [PMID 29803840]; lipopolysaccharide [PMID 18192897]; nickel atom [PMID 25583101]; ozone [PMID 35430440]; paracetamol [PMID 29067470, 32479839]; sodium arsenite [PMID 34032870]; tris(2-butoxyethyl) phosphate [PMID 29024780].